Organism: Saccharomyces cerevisiae
Source: iPTMnet
Note: the organism is that of the substrates

Substrates (methylation sites) (1):
- EFT1 (elongation factor 2): K509 (UniProt); PMID 22522802, 24517342

Enzyme: EFM3
